PHYH: pathway-derived functional interactions
Reactome functional interaction network. Organism: Homo sapiens.

PHYH is acted on by [catalysis] TYSND1.
PHYH is functionally linked, without direction, to [same complex, shared input] PEX10, PEX12, PEX13, PEX14, PEX2, PEX5, PEX7.